Glycerophospholipid metabolism in Streptococcus pneumoniae (strain Hungary19A-6)

Class: Membrane lipid metabolism

Member: Glycerol-3-phosphate dehydrogenase [NAD(P)+], gene gpsA (SPH_2278), UniProt B1I9F8, EC 1.1.1.94
  dihydroxyacetone phosphate + NADH + H(+) => sn-glycerol 3-phosphate + NAD(+) [RHEA:11092]
  dihydroxyacetone phosphate + NADPH + H(+) => sn-glycerol 3-phosphate + NADP(+) [RHEA:11096]
  Location: Cytoplasm
  Function: Catalyzes the reduction of the glycolytic intermediate dihydroxyacetone phosphate (DHAP) to sn-glycerol 3-phosphate (G3P), the key precursor for phospholipid synthesis.
  Evidence for the pathway: by sequence model
